Pathway: protoporphyrin-IX biosynthesis
Organism: Tropheryma whipplei (strain Twist) (Whipple's bacillus)

Class: Porphyrin-containing compound metabolism

Sub-pathway: 5-aminolevulinate from L-glutamyl-tRNA(Glu)
Step 1 of 2: Glutamyl-tRNA reductase, gene hemA (TWT_736), UniProt Q83FI9, EC 1.2.1.70
  (S)-4-amino-5-oxopentanoate + tRNA(Glu) + NADP(+) = L-glutamyl-tRNA(Glu) + NADPH + H(+) [RHEA:12344]
  Function: Catalyzes the NADPH-dependent reduction of glutamyl-tRNA(Glu) to glutamate 1-semialdehyde (GSA).
  Evidence for the pathway: by sequence model
Step 2 of 2: Glutamate-1-semialdehyde 2,1-aminomutase, gene hemL (TWT_729), UniProt Q83FJ5, EC 5.4.3.8
  (S)-4-amino-5-oxopentanoate = 5-aminolevulinate [RHEA:14265]
  Cofactors: pyridoxal 5'-phosphate
  Location: Cytoplasm
  Evidence for the pathway: by sequence model

Sub-pathway: coproporphyrinogen-III from 5-aminolevulinate
Step 4 of 4: Uroporphyrinogen decarboxylase, gene hemE (TWT_735), UniProt Q83FJ0, EC 4.1.1.37
  uroporphyrinogen III + 4 H(+) = coproporphyrinogen III + 4 CO2 [RHEA:19865]
  Location: Cytoplasm
  Evidence for the pathway: by sequence model
